# Leporipoxvirus E3 ubiquitin-protein ligase LAP
KEGG ortholog K26516
Symbol: LAP
EC: 2.3.2.27
